Reaction: 3,4-dihydroxybenzoate (MNXM1137687) + NADP(+) (MNXM5) + H2O (WATER) = 4-hydroxybenzoate (MNXM164) + H(+) (MNXM1) + O2 (MNXM735438) + NADPH (MNXM738702)
Mass and charge balanced.
Compounds:
- 3,4-dihydroxybenzoate (MNXM1137687; chebi:36241), C7H5O4, charge -1, SMILES O=C([O-])C1=CC(O)=C(O)C=C1
- NADP(+) (MNXM5; chebi:58349), C21H25N7O17P3, charge -3, SMILES NC(=O)C1=CC=C[N+]([C@@H]2O[C@H](COP(=O)([O-])OP(=O)([O-])OC[C@H]3O[C@@H](N4C=NC5=C4N=CN=C5N)[C@H](OP(=O)([O-])[O-])[C@@H]3O)[C@@H](O)[C@H]2O)=C1
- H2O (WATER; mnx:WATER), H2O, charge 0, SMILES [H]O[H]
- 4-hydroxybenzoate (MNXM164; chebi:17879), C7H5O3, charge -1, SMILES O=C([O-])C1=CC=C(O)C=C1
- H(+) (MNXM1; mnx:PROTON), H, charge 1, SMILES [H+]
- O2 (MNXM735438; chebi:15379), O2, charge 0, SMILES O=O
- NADPH (MNXM738702; chebi:57783), C21H26N7O17P3, charge -4, SMILES NC(=O)C1=CN([C@@H]2O[C@H](COP(=O)([O-])OP(=O)([O-])OC[C@H]3O[C@@H](N4C=NC5=C4N=CN=C5N)[C@H](OP(=O)([O-])[O-])[C@@H]3O)[C@@H](O)[C@H]2O)C=CC1

The same reaction in each source database:
- BiGG: H2O H2O + Nicotinamide adenine dinucleotide phosphate + 3,4-Dihydroxybenzoate = 4-Hydroxybenzoate + H+ + Nicotinamide adenine dinucleotide phosphate - reduced + O2 O2
- KEGG: 4-Hydroxybenzoate + Oxygen + NADPH + H+ <=> 3,4-Dihydroxybenzoate + NADP+ + H2O
- MetaCyc: 4-hydroxybenzoate + dioxygen + NADPH + H+ => protocatechuate + H2O + NADP+
- Rhea: 4-hydroxybenzoate + NADPH + O2 + H(+) = 3,4-dihydroxybenzoate + NADP(+) + H2O
- ModelSEED: NADPH + O2 + H+ + 4-Hydroxybenzoate = H2O + NADP + Protocatechuate

Names: 4 hydroxybenzoate NADPHoxygen oxidoreductase 3 hydroxylating; 4-hydroxybenzoate,NADPH:oxygen oxidoreductase (3-hydroxylating); 4-hydroxybenzoate 3-hydroxylase; 4-hydroxybenzoate 3-monooxygenase; 4-hydroxybenzoate monooxygenase; 4-hydroxybenzoic hydroxylase; R01298; p-hydroxybenzoate hydrolyase; p-hydroxybenzoate hydroxylase; p-hydroxybenzoate-3-hydroxylase; p-hydroxybenzoic acid hydrolase; p-hydroxybenzoic acid hydroxylase; p-hydroxybenzoic hydroxylase; 4-hydroxybenzoate 3-monooxygenase [NAD(P)H]
EC numbers: 1.14.13.2 (4-hydroxybenzoate 3-monooxygenase); 1.14.13.33 (4-hydroxybenzoate 3-monooxygenase [NAD(P)H])
Source identifiers: BiGG 4HBHYOX, KEGG R01298, MetaCyc 4-HYDROXYBENZOATE-3-MONOOXYGENASE-RXN, Rhea 19477, ModelSEED rxn00962
MetaNetX MNXR195430
